Resistance-Nodulation-Cell Division (RND) multidrug efflux membrane fusion protein MexA precursor RND multidrug efflux membrane fusion protein MexA precursor (mexA, PA0425)

Organism: Pseudomonas aeruginosa PAO1
Location: Cytoplasmic Membrane
General function: response to antibiotic, transmembrane transport
Specific function: drug transmembrane transporter activity, drug transmembrane transporter activity